Transport systems of one family in the Transporter Classification Database (Ion-gradient-driven energizers).

The TonB energy-transducing system. ExbB/D are listed under TC# 1.A.30.2.1. The rotational surveillance and energy transfer (ROSET) model of TonB action postulates a mechanism for the transfer of energy from the Inner Membrane to the Outer Membrane, triggering iron uptake and concentration in the periplasm (Klebba 2016).
Example: The TonB/ExbBD system of E. coli [Gram-negative bacteria]
Protein: tonB (P02929) - Protein TonB - Escherichia coli (strain K12) - 1 TMS - Cell inner membrane / Single-pass membrane protein / Periplasmic side
Structures: 1IHR, 1QXX, 1U07, 1XX3, 2GRX, 2GSK
PMIDs: 6310567, 9097039, 9278503, 16738553, 1885532, 8316087, 11328822

HasB (a distant TonB homologue that is specific for HasR (1.B.14.5.1)) (Benevides-Matos et al., 2008). Studies revealed a previously unidentified network of HasR-HasB protein-protein interactions in the periplasm (Somboon et al. 2024).
Example: HasB of Serratia marcescens (Q79AD1) [Bacteria]
Protein: Q79AD1 - HasB - Serratia marcescens - 1 TMS - Secreted
Structures: 2M2K
PMIDs: 7937909

The CjrB TonB homologue of 258 aas; involved in colicin J uptake together with CjrC, an outer membrane receptor (Smajs and Weinstock 2001). CjrC has TC# 1.B.14.7.5. They function together and are regulated by iron and temperature.
Example: CjrB of E. coli [Proteobacteria]
Protein: Q1R210 - Putative periplasmic colicin Js sensitivity protein CjrB - Escherichia coli (strain UTI89 / UPEC) - 1 TMS

TonB homologue of 244 aas and 1 TMS
Example: TonB of Bdellovibrio bacteriovorus
Protein: Q6MJC1 - Siderophore-mediated iron transport protein - Bdellovibrio bacteriovorus (strain ATCC 15356 / DSM 50701 / NCIB 9529 / HD100) - 1 TMS

TonB-like protein of 195 aas
Example: TonB-like protein of Bdellovibrio bacteriovorus
Protein: BD_RS03485 (Q6MPT2) - TonB protein - Bdellovibrio bacteriovorus (strain ATCC 15356 / DSM 50701 / NCIB 9529 / HD100) - 1 TMS

TonB of 230 aas and 1 TMS
Example: TonB of Acidobacterium capsulatum
Protein: C1F9I2 - TonB domain protein - Acidobacterium capsulatum (strain ATCC 51196 / DSM 11244 / JCM 7670 / NBRC 15755 / NCIMB 13165 / 161) - 1 TMS

TonB of 248 aas and 1 TMS
Example: TonB of Granulicella tundricola
Protein: E8X5J8 - TonB family protein - Granulicella tundricola (strain ATCC BAA-1859 / DSM 23138 / MP5ACTX9) - 1 TMS

TonB of 359 aas and 1 N-terminal TMS
Example: TonB of Acidobacterium capsulatum
Protein: C1F5X6 - TonB family C-terminal domain protein - Acidobacterium capsulatum (strain ATCC 51196 / DSM 11244 / JCM 7670 / NBRC 15755 / NCIMB 13165 / 161)

TonB of 250 aas and 1 TMS
Example: TonB of Chlamydia psittaci
Protein: S7JVY8 - Putative exported TonB protein - Chlamydia psittaci 08-2626_L3 - 1 TMS

TonB family protein of 272 aas and 1 N-terminal TMS.
Example: TonB of Coraliomargarita sp. CAG:312
Protein: R7LBF7 - TonB family protein - Coraliomargarita sp. CAG:312 - 1 TMS

Gram-negative bacterial TonB protein of 260 aas and 1 N-terminal TM
Example: TonB of Candidatus Scalindua brodae
Protein: KHE93060.1 - Gram-negative bacterial tonB protein - Candidatus Scalindua brodae - 1 TMS

Proline-rich TonB-dependent receptor protein of 222 aas and 1 N-terminal TMS. This "porin" transports β-lactams such as ceftazidime as well as fluoroquinolone antimicrobials (Calvopiña et al. 2019).
Example: Receptor porin of Stenotrophomonas maltophilia
Substrates: beta-lactam, ceftazidime, fluoroquinolone antibiotic
Protein: CAQ43627 - CAQ43627.1 putative proline-rich TonB dependent receptor protein - Stenotrophomonas maltophilia K279a - 1 TMS

The TolA energy-transducing system. The H+-channel-forming TolQ/R proteins are listed under TC# 1.A.30.2.2. Proteins of the complex listed here are TolA, TolB, YbgF and Pal. They play a role in outer membrane stabilization and uptake of colicins, but not energizaton of outer membrane receptors (OMRs: TC# 1.B.14). May function in phospholipid transport (SS Chng, personal communication). Cells lacking the Tol-Pal complex exhibit defects in lipid asymmetry and accumulate excess phospholipids (PLs) in the OM. This imbalance in OM lipids is due to defective retrograde PL transport in the absence of a functional Tol-Pal complex. Thus, cells ensure the assembly of a stable OM by maintaining an excess flux of PLs to the OM only to return the surplus to the inner membrane via transport mediated by the Tol-Pal complex (Shrivastava et al. 2017). The specific function of the Tol-Pal complex may be to transport lipids from the outer leaflet of the outer membrane to the inner leaflet of the outer member. The Tol-Pal complex is essential to maintain polar localization of the MCP chemotaxis receptor complex (Santos et al. 2014). The Tol-Pal complex, energized by TolQRA, and using the outer membrane proteins, BtuB and OmpF as receptors, is responsible for the uptake of colicin ColE9 and other bacteriocins; in this process, the complex in the outer membrane bridges and immobilizes the complex components in the inner membrane (Rassam et al. 2018).
Example: The TolA/TolQR/Pal system of E. coli TolB (P0A855) TolA (P19934) YbgF (P45955) Pal (C6EJJ6) [Gram-negative bacteria]
Substrates: phospholipid
Proteins: tolA (P19934) - Tol-Pal system protein TolA - Escherichia coli (strain K12) - 2 TMS - Cell inner membrane / Single-pass type II membrane protein; cpoB (P45955) - Cell division coordinator CpoB - Escherichia coli (strain K12) - 1 TMS - Cell membrane / Multi-pass membrane protein; C6EJJ6 - Pal, subunit of The Tol-Pal Cell Envelope Complex, Colicin S4 Transport System and The Colicin A Import System - Escherichia coli (strain B / BL21-DE3) - 1 TMS; tolB (P0A855) - Tol-Pal system protein TolB - Escherichia coli (strain K12) - 1 TMS - Periplasm
Structures: 1S62, 1TOL, 1C5K, 1CRZ, 2HQS, 2IVZ, 2W8B, 3IAX, 3QDR, 2WZ7, 2XDJ, 3QDP, 6G5S
PMIDs: 2687247, 8905232, 9278503, 16738553, 2068069, 8978668, 10404600, 1574003, 7567469, 16352602

Cell envelope energy-transducing integrity protein, TolA, of 421 aas.
Example: TolA of Pasteurella multocida
Protein: WP_104228170.1 - cell envelope integrity protein TolA - Pasteurella multocida - 1 TMS

TolA of 356 aas and 1 N-terminal TMS
Example: TolA of Vibrio cholerae
Protein: D7H9Q2 - TolA protein - Vibrio cholerae RC385 - 1 TMS

TolA of 371 aas
Example: TolA of Gilliamella apicola
Protein: WP_065637341.1 - cell envelope integrity protein TolA - Gilliamella apicola - 1 TMS

Cell envelope energy-transducing system involving TolA
Example: TolA system of Desulfobacterium autotrophicum
Proteins: ACN16137 - ACN16137.1 putative aspartyl/asparaginyl beta-hydroxylase (Aspartate beta-hydroxylase) (Peptide-aspartate beta-dioxygenase) - Desulfobacterium autotrophicum HRM2 - 1 TMS; ACN16138 - ACN16138.1 Pal - Desulfobacterium autotrophicum HRM2 - 1 TMS; ACN16139 - ACN16139.1 AglW - Desulfobacterium autotrophicum HRM2 - 1 TMS; ACN16140 - ACN16140.1 hypothetical protein HRM2_30570 - Desulfobacterium autotrophicum HRM2 - 1 TMS

TonB family protein, Slr1484, of 532 aas and 1 N-terminal TMS. Slr1484 had positive interactions with the three known ExbD proteins (Sll1405, Sll0479, and Slr0678) (Qiu et al. 2018).
Example: Slr1484 of Synechocystis 6803
Protein: P72605 - Slr1484 protein - Synechocystis sp. (strain PCC 6803 / Kazusa) - 1 TMS

TonB family protein of 563 aas and 1 N-terminal TMS.
Example: TonB of Phormidium ambiguum
Protein: WP_073593693.1 - TonB family protein - Phormidium ambiguum - 1 TMS

TonB family protein of 413 aas and 1 N-terminal TMS.
Example: TonB of Aphanothece hegewaldii
Protein: WP_106458292.1 - TonB family protein - Aphanothece hegewaldii - 1 TMS

TonB family protein of 509 aas and 1 N-terminal TMS.
Example: TonB of Leptolyngbya foveolarum
Protein: PZO18379.1 - hypothetical protein DCF25_09810 - Leptolyngbya foveolarum - 1 TMS

TonB of 410 aas and 1 N-terminal TMS.
Example: TonB of Rubidibacter lacunae
Protein: WP_022604097.1 - energy transducer TonB - Rubidibacter lacunae - 1 TMS

TonB family protein of 512 aas and 1 N-terminla TMS. An uncharacterized constituent of a ferric siderophore transport system.
Example: TonB of Chrysosporum ovalisporum
Protein: CEJ43044.1 - Ferric siderophore transport system, periplasmic binding protein TonB (Uncharacterized protein) - Chrysosporum ovalisporum - 1 TMS

TonB energy transducer of 377 aas and 1 N-terminal TMS.
Example: TonB of Acetobacter tropicalis
Protein: WP_045541665.1 - energy transducer TonB - Acetobacter tropicalis

TonB family protein of 372 aas and 1 TM
Example: TonB of Pirellula staleyi
Protein: WP_081441469.1 - TonB family protein - Pirellula staleyi

TonB-like protein of 280 aas and 1 N-terminal TMS. It interacts with outer membrane receptor proteins that carry out high-affinity binding and energy-dependent uptake into the periplasmic space of specific substrates. It could act to transduce energy from the cytoplasmic membrane to specific energy-requiring processes in the outer membrane, resulting in the release into the periplasm of ligands bound by these outer membrane proteins.
Example: TonB of Bacteroides helcogenes
Protein: E6SUV5 - Protein TonB - Bacteroides helcogenes (strain ATCC 35417 / DSM 20613 / JCM 6297 / P 36-108) - Cell inner membrane / Single-pass membrane protein / Periplasmic side

TonB protein of 271 aas and 1 N-terminal TMS
Example: TonB of Bacteroides cellulosilyticus
Protein: E2N6X0 - Protein TonB - Bacteroides cellulosilyticus DSM 14838 - 1 TMS - Cell inner membrane / Single-pass membrane protein / Periplasmic side

TonB protein of 320 aas and 1 TMS
Example: TonB of Bacteroides ovatus
Protein: A7LS59 - Protein TonB - Bacteroides ovatus (strain ATCC 8483 / DSM 1896 / JCM 5824 / NCTC 11153) - 2 TMS - Cell inner membrane / Single-pass membrane protein / Periplasmic side

TonB of 272 aas and 1 TMS
Example: TonB of Flavobacterium psychrophilum
Protein: ABN58731.1 - TonB - Flavobacterium psychrophilum - 1 TMS

This is The TonB-ExbB-ExbD/TolA-TolQ-TolR Outer Membrane Receptor Energizers and Stabilizers (TonB/TolA) Family (TC 2.C.1).